SCNN1D
Organism: Homo sapiens
Protein name: Epithelial sodium channel subunit delta

Ligands in cell-cell communication lists:
Adenosine triphosphate: listed by MetaLinksDB; metabolite inhibition; score 941